Organism: Mus musculus

Ligands in cell-cell communication lists:
Adcyap1 (Pituitary adenylate cyclase-activating polypeptide): listed by NicheNet v1; predicted
Adm (Pro-adrenomedullin): listed by NicheNet v1; predicted
Adm2 (Protein ADM2): listed by NicheNet v1; predicted
Avp (Vasopressin-neurophysin 2-copeptin): listed by NicheNet v1; predicted
Calca (Calcitonin gene-related peptide 1): listed by NicheNet v1; predicted
Calcb (Calcitonin gene-related peptide 2): listed by NicheNet v1; predicted
Cga (Glycoprotein hormones alpha chain): listed by NicheNet v1; predicted
Crh (Corticotropin-releasing hormone): listed by NicheNet v1; predicted
Fshb (Follitropin subunit beta): listed by NicheNet v1; predicted
Gcg (Pro-glucagon): listed by NicheNet v1; predicted
Ghrh (Somatoliberin): listed by NicheNet v1; predicted
Gip (Gastric inhibitory polypeptide): listed by NicheNet v1; predicted
Iapp (Islet amyloid polypeptide): listed by NicheNet v1; predicted
Insl3 (Insulin-like 3): listed by NicheNet v1; predicted
Lhb (Lutropin subunit beta): listed by NicheNet v1; predicted
Pomc (Pro-opiomelanocortin): listed by NicheNet v1; predicted
Pth (Parathyroid hormone): listed by NicheNet v1; predicted
Pthlh (Parathyroid hormone-related protein): listed by NicheNet v1; predicted
Rln1 (Prorelaxin 1): listed by NicheNet v1; predicted
Rln3 (Relaxin-3): listed by NicheNet v1; predicted
Sct (Secretin): listed by NicheNet v1; predicted
Tshb (Thyrotropin subunit beta): listed by NicheNet v1; predicted
Vip (VIP peptides): listed by NicheNet v1; predicted

Receptor: Gpr45
Protein name: Protein carrier GPR45